Equation: 6-carboxyhexanoyl-[ACP] methyl ester + H2O = 6-carboxyhexanoyl-[ACP] + methanol + H(+)
Left side:
- 6-carboxyhexanoyl-[ACP] methyl ester: GENERIC:10186; reactive part pimeloyl-pantetheine-4-phosphorylserine methyl ester residue (CHEBI:82735)
- H2O [water]: CHEBI:15377; formula H2O, charge 0; SMILES O
Right side:
- 6-carboxyhexanoyl-[ACP]: GENERIC:9955; reactive part pimeloyl-pantetheine-4-phosphorylserine residue (CHEBI:78846)
- methanol: CHEBI:17790; formula CH4O, charge 0; SMILES CO
- H(+) [hydron]: CHEBI:15378; formula H, charge 1; SMILES [H+]
Reaction SMILES (left to right): *N[C@@H](COP(=O)([O-])OCC(C)(C)[C@@H](O)C(=O)NCCC(=O)NCCSC(=O)CCCCCC(=O)OC)C(*)=O.[H]O[H]>>*N[C@@H](COP(=O)([O-])OCC(C)(C)[C@@H](O)C(=O)NCCC(=O)NCCSC(=O)CCCCCC(=O)[O-])C(*)=O.CO.[H+]
Status: approved, chemically balanced.

Enzymes curated in Swiss-Prot (106 proteins, 106 organisms):
- Escherichia coli (strain K12): bioH (P13001; experimental; PMID:11904168)
- Aeromonas hydrophila subsp. hydrophila (strain ATCC 7966 / DSM 30187 / BCRC 13018 / CCUG 14551 / JCM 1027 / KCTC 2358 / NCIMB 9240 / NCTC 8049): bioH (A0KF11; by sequence model)
- Aeromonas salmonicida (strain A449): bioH (A4ST17; by sequence model)
- Aliivibrio fischeri (strain ATCC 700601 / ES114) (Vibrio fischeri): bioH (Q5E8N3; by sequence model)
- Aliivibrio fischeri (strain MJ11) (Vibrio fischeri): bioH (B5FFE9; by sequence model)
- Aliivibrio salmonicida (strain LFI1238) (Vibrio salmonicida (strain LFI1238)): bioH (B6EPQ0; by sequence model)
- Aromatoleum aromaticum (strain DSM 19018 / LMG 30748 / EbN1) (Azoarcus sp. (strain EbN1)): bioH (Q5NZF6; by sequence model)
- Buchnera aphidicola subsp. Baizongia pistaciae (strain Bp): bioH (Q89A54; by sequence model)
- Chromobacterium violaceum (strain ATCC 12472 / DSM 30191 / JCM 1249 / CCUG 213 / NBRC 12614 / NCIMB 9131 / NCTC 9757 / MK): bioH (Q7NPW5; by sequence model)
- Citrobacter koseri (strain ATCC BAA-895 / CDC 4225-83 / SGSC4696): bioH (A8AQW5; by sequence model)
- Cronobacter sakazakii (strain ATCC BAA-894) (Enterobacter sakazakii): bioH (A7MGD2; by sequence model)
- Edwardsiella ictaluri (strain 93-146): bioH (C5BGT3; by sequence model)
- Escherichia coli (strain 55989 / EAEC): bioH (B7L4T9; by sequence model)
- Escherichia coli (strain ATCC 8739 / DSM 1576 / NBRC 3972 / NCIMB 8545 / WDCM 00012 / Crooks): bioH (B1IP53; by sequence model)
- Escherichia coli (strain K12 / DH10B): bioH (B1X758; by sequence model)
- Escherichia coli (strain K12 / MC4100 / BW2952): bioH (C4ZUR7; by sequence model)
- Escherichia coli (strain SE11): bioH (B6I2X6; by sequence model)
- Escherichia coli (strain SMS-3-5 / SECEC): bioH (B1LHL2; by sequence model)
- Escherichia coli (strain UTI89 / UPEC): bioH (Q1R5M2; by sequence model)
- Escherichia coli O127:H6 (strain E2348/69 / EPEC): bioH (B7UKB7; by sequence model)
- Escherichia coli O139:H28 (strain E24377A / ETEC): bioH (A7ZSU1; by sequence model)
- Escherichia coli O157:H7: bioH (Q8X716; by sequence model)
- Escherichia coli O157:H7 (strain EC4115 / EHEC): bioH (B5YTW3; by sequence model)
- Escherichia coli O17:K52:H18 (strain UMN026 / ExPEC): bioH (B7NE17; by sequence model)
- Escherichia coli O1:K1 / APEC: bioH (A1AGT6; by sequence model)
- Escherichia coli O45:K1 (strain S88 / ExPEC): bioH (B7MDN8; by sequence model)
- Escherichia coli O6:H1 (strain CFT073 / ATCC 700928 / UPEC): bioH (Q8FCT4; by sequence model)
- Escherichia coli O6:K15:H31 (strain 536 / UPEC): bioH (Q0TC55; by sequence model)
- Escherichia coli O7:K1 (strain IAI39 / ExPEC): bioH (B7NMH7; by sequence model)
- Escherichia coli O8 (strain IAI1): bioH (B7M1W8; by sequence model)
- Escherichia coli O81 (strain ED1a): bioH (B7N145; by sequence model)
- Escherichia coli O9:H4 (strain HS): bioH (A8A5M0; by sequence model)
- Escherichia fergusonii (strain ATCC 35469 / DSM 13698 / CCUG 18766 / IAM 14443 / JCM 21226 / LMG 7866 / NBRC 102419 / NCTC 12128 / CDC 0568-73): bioH (B7LSB5; by sequence model)
- Hamiltonella defensa subsp. Acyrthosiphon pisum (strain 5AT): bioH (C4K407; by sequence model)
- Idiomarina loihiensis (strain ATCC BAA-735 / DSM 15497 / L2-TR): bioH (Q5QZC0; by sequence model)
- Klebsiella pneumoniae subsp. pneumoniae (strain ATCC 700721 / MGH 78578): bioH (A6TF35; by sequence model)
- Klebsiella variicola (strain 342) (Klebsiella pneumoniae): bioH (B5XTS4; by sequence model)
- Legionella pneumophila (strain Corby): bioH (A5IBW4; by sequence model)
- Legionella pneumophila (strain Lens): bioH (Q5WW99; by sequence model)
- Legionella pneumophila (strain Paris): bioH (Q5X590; by sequence model)
- Legionella pneumophila subsp. pneumophila (strain Philadelphia 1 / ATCC 33152 / DSM 7513): bioH (Q5ZVG6; by sequence model)
- Methylococcus capsulatus (strain ATCC 33009 / NCIMB 11132 / Bath): bioH (Q609V0; by sequence model)
- Neisseria gonorrhoeae (strain ATCC 700825 / FA 1090): bioH (Q5F641; by sequence model)
- Neisseria meningitidis serogroup A / serotype 4A (strain DSM 15465 / Z2491): bioH (Q9JSN0; by sequence model)
- Neisseria meningitidis serogroup B (strain ATCC BAA-335 / MC58): bioH (Q9K197; by sequence model)
- Neisseria meningitidis serogroup B / serotype 15 (strain H44/76): bioH (E6MWF8)
- Neisseria meningitidis serogroup C / serotype 2a (strain ATCC 700532 / DSM 15464 / FAM18): bioH (A1KRU9; by sequence model)
- Nitrosomonas europaea (strain ATCC 19718 / CIP 103999 / KCTC 2705 / NBRC 14298): bioH (Q82SL8; by sequence model)
- Nitrosospira multiformis (strain ATCC 25196 / NCIMB 11849 / C 71): bioH (Q2Y9Y7; by sequence model)
- Pectobacterium atrosepticum (strain SCRI 1043 / ATCC BAA-672) (Erwinia carotovora subsp. atroseptica): bioH (Q6CZL9; by sequence model)
- Pectobacterium carotovorum subsp. carotovorum (strain PC1): bioH (C6DGH6; by sequence model)
- Photobacterium profundum (strain SS9): bioH (Q6LVQ7; by sequence model)
- Photorhabdus laumondii subsp. laumondii (strain DSM 15139 / CIP 105565 / TT01) (Photorhabdus luminescens subsp. laumondii): bioH (Q7N9V7; by sequence model)
- Proteus mirabilis (strain HI4320): bioH (B4EZM6; by sequence model)
- Pseudoalteromonas atlantica (strain T6c / ATCC BAA-1087): bioH (Q15N09; by sequence model)
- Salmonella agona (strain SL483): bioH (B5F8M6; by sequence model)
- Salmonella arizonae (strain ATCC BAA-731 / CDC346-86 / RSK2980): bioH (A9MMB5; by sequence model)
- Salmonella choleraesuis (strain SC-B67): bioH (Q57IW5; by sequence model)
- Salmonella dublin (strain CT_02021853): bioH (B5FJT1; by sequence model)
- Salmonella enteritidis PT4 (strain P125109): bioH (B5R369; by sequence model)
- Salmonella gallinarum (strain 287/91 / NCTC 13346): bioH (B5R7K5; by sequence model)
- Salmonella heidelberg (strain SL476): bioH (B4TKT6; by sequence model)
- Salmonella newport (strain SL254): bioH (B4SVL3; by sequence model)
- Salmonella paratyphi A (strain AKU_12601): bioH (B5BHG7; by sequence model)
- Salmonella paratyphi A (strain ATCC 9150 / SARB42): bioH (Q5PLY8; by sequence model)
- Salmonella paratyphi C (strain RKS4594): bioH (C0Q0I5; by sequence model)
- Salmonella typhi: bioH (Q8Z221; by sequence model)
- Salmonella typhimurium (strain LT2 / SGSC1412 / ATCC 700720): bioH (Q8ZLI9; by sequence model)
- Serratia marcescens: bioH (Q8GHL1; by sequence model)
- Serratia proteamaculans (strain 568): bioH (A8GKT5; by sequence model)
- Shewanella oneidensis (strain ATCC 700550 / JCM 31522 / CIP 106686 / LMG 19005 / NCIMB 14063 / MR-1): bioH (Q8E8N6; by sequence model)
- Shewanella sp. (strain MR-7): bioH (Q0HPU6; by sequence model)
- Shewanella woodyi (strain ATCC 51908 / MS32): bioH (B1KM44; by sequence model)
- Shigella boydii serotype 18 (strain CDC 3083-94 / BS512): bioH (B2U3M2; by sequence model)
- Shigella boydii serotype 4 (strain Sb227): bioH (Q31VM0; by sequence model)
- Shigella dysenteriae serotype 1 (strain Sd197): bioH (Q32AM6; by sequence model)
- Shigella flexneri: bioH (Q83PW0; by sequence model)
- Shigella sonnei (strain Ss046): bioH (Q3YWL3; by sequence model)
- Sodalis glossinidius (strain morsitans): bioH (Q2NQH6; by sequence model)
- Stenotrophomonas maltophilia (strain K279a): bioH (B2FLM6; by sequence model)
- Stenotrophomonas maltophilia (strain R551-3): bioH (B4SM83; by sequence model)
- Tolumonas auensis (strain DSM 9187 / NBRC 110442 / TA 4): bioH (C4LA13; by sequence model)
- Vibrio atlanticus (strain LGP32) (Vibrio splendidus (strain Mel32)): bioH (B7VHH1; by sequence model)
- Vibrio campbellii (strain ATCC BAA-1116): bioH (A7MST3; by sequence model)
- Vibrio cholerae serotype O1 (strain ATCC 39315 / El Tor Inaba N16961): bioH (Q9KNL4; by sequence model)
- Vibrio parahaemolyticus serotype O3:K6 (strain RIMD 2210633): bioH (Q87TC2; by sequence model)
- Vibrio vulnificus (strain CMCP6): bioH (Q8DDU4; by sequence model)
- Vibrio vulnificus (strain YJ016): bioH (Q7MPY0; by sequence model)
- Wigglesworthia glossinidia brevipalpis: bioH (Q8D1X1; by sequence model)
- Xanthomonas campestris pv. campestris (strain 8004): bioH (Q4UZP1; by sequence model)
- Xanthomonas campestris pv. campestris (strain ATCC 33913 / DSM 3586 / NCPPB 528 / LMG 568 / P 25): bioH (Q8PDF3; by sequence model)
- Xanthomonas campestris pv. campestris (strain B100): bioH (B0RMQ9; by sequence model)
- Xanthomonas citri pv. citri (strain 306): bioH (Q8PQE0; by sequence model)
- Xanthomonas oryzae pv. oryzae (strain KACC10331 / KXO85): bioH (Q5H6D1; by sequence model)
- Xanthomonas oryzae pv. oryzae (strain MAFF 311018): bioH (Q2P907; by sequence model)
- Xylella fastidiosa (strain 9a5c): bioH (Q9PDM3; by sequence model)
- Xylella fastidiosa (strain M12): bioH (B0U6I9; by sequence model)
- Xylella fastidiosa (strain M23): bioH (B2I9H6; by sequence model)
- Xylella fastidiosa (strain Temecula1 / ATCC 700964): bioH (Q87DT3; by sequence model)
- Yersinia enterocolitica serotype O:8 / biotype 1B (strain NCTC 13174 / 8081): bioH (A1JSF8; by sequence model)
- Yersinia pestis: bioH (Q74Y45; by sequence model)
- Yersinia pestis bv. Antiqua (strain Angola): bioH (A9R4D0; by sequence model)
- Yersinia pseudotuberculosis serotype I (strain IP32953): bioH (Q664J8; by sequence model)
- Yersinia pseudotuberculosis serotype IB (strain PB1/+): bioH (B2K5V7; by sequence model)
- Yersinia pseudotuberculosis serotype O:1b (strain IP 31758): bioH (A7FNV8; by sequence model)
- Yersinia pseudotuberculosis serotype O:3 (strain YPIII): bioH (B1JHZ5; by sequence model)

Literature: PMID:20693992, PMID:12732651, PMID:11904168

Enzyme classification: EC 3.1.1.85, pimeloyl-[acyl-carrier protein] methyl ester esterase
Gene Ontology function: GO:0090499 pimelyl-[acyl-carrier protein] methyl ester esterase activity
Cross-references: EcoCyc RXN-11483; MetaCyc RXN-11483; KEGG R09725
Rhea entry RHEA:42700.
